C8x-C8y:*-C5x:C8y+C8y-C8y+C8y; O1a-O2x:*-C1z:C8y-C8y
KEGG reaction class RC03582 (atom-type changes at the reaction centre, the different atoms and the matched atoms)

## Substrate-product pairs
* Phloroglucinol / Alphitonin
* Phloroglucinol / Maesopsin

## Reactions
* Alphitonin + 2 H2O <=> 3,4-Dihydroxyphenylacetate + Phloroglucinol + CO2 + 2 H+ (R13085)
* Maesopsin <=> 4-Hydroxyphenylacetate + Phloroglucinol (R13086)

## Pathways
* Degradation of flavonoids (rn00946)
* Metabolic pathways (rn01100)
